Organism: Homo sapiens
Category: Metabolite Pathway / Drug Action

## Compounds and other labels in the diagram
Clemastine

Pathway: Clemastine Drug Metabolism Action Pathway (SMP0142743, PW144411)